Pathway figure: CDK4 stabilization and canonical function in the cell cycle
Paper: Therapeutic potential of CDK4/6 inhibitors in renal cell carcinoma. Rebecca A. Sager, et al. Nat Rev Urol. ;19(5):305-320. PMC9306014, F1
Text mining of the figure suggests these Homo sapiens genes: CDK4, MYC, VHL, CDC37

Caption: a | Cyclin D and cyclin-dependent kinase 4 (CDK4) transcription and translation can be activated by mitogenic stimuli and long non-coding RNAs (lncRNAs),, or inhibited by the action of several microRNAs (miRNAs),. b | CDK4–cyclin D complex assembly and stabilization require components of the chaperone machinery such as heat shock protein 90 (HSP90) in complex with the co-chaperone CDC37 (HSP90–CDC37) and HSP70, which assist folding and stabilization of cyclin D and CDK4 (REFS,,–). c | Canonically, CDK4 phosphorylates the tumour suppressor retinoblastoma (Rb; grey dots), enabling the transcription factor E2F to enter the nucleus and transcribe its target genes, promoting progression through the S phase of the cell cycle. The tumour suppressor p16 is an endogenous inhibitor of CDK4 function. Several signalling cascades have a role in the transcriptional regulation of CDK4–cyclin D kinase complex including MYC, RAS–mitogen-activated protein kinase kinase (MEK)–extracellular signal-regulated kinase (ERK) and hypoxia-inducible factor (HIF),. Von Hippel–Lindau (VHL) regulates CDK4 by controlling the expression of CDK4 and HIF,. Reciprocal activating mechanisms exist between CDK4 and the phosphoinositide 3-kinase (PI3K)–AKT–mechanistic target of rapamycin (mTOR) pathway (mTOR regulates CDK4–T172 phosphorylation, whereas CDK4 phosphorylates the endogenous mTOR inhibitor tuberous sclerosis complex 2 (TSC2)),,,. Many genes and proteins involved in CDK4 function and regulation are known to be altered in renal cell carcinoma (RCC, starred proteins). PTM, post-translational modification; RTK, receptor tyrosine kinase.
